Relations of Homo sapiens MIR6826 in Comparative Toxicogenomics Database, through Pathway Commons

MIR6826 is affected by chromium(6+) [PMID 35101437]; sodium arsenite [PMID 29207610].